avenacin A-1 biosynthesis

Organisms with evidence: Avena strigosa
Source: PlantCyc 17.0

Identifier: PWY-7473
Pathway class: Triterpenoid Biosynthesis
Part of: superpathway of avenacin A biosynthesis
Linked pathways: des-acyl avenacin A -> des-methyl avenacin A-1 biosynthesis -> avenacin A-2 biosynthesis; N-methylanthraniloyl-β-D-glucopyranose -> N-methylanthraniloyl-β-D-glucopyranose biosynthesis; β-amyrin -> avenacin biosynthesis, initial reactions
Expected taxonomic range: Avena
References: PMID 16995908, 22639586, 21876149, 21443624, 7824933, 10536024, 20557911, 15148404, 20040536, 11606766, 17124172, 22687421, 23940321, 18203919, 19684243

Summary:
Avenacins are triterpene glucosides which act as phytoalexins and allelopathic agents conferring resistance against soil-borne pathogens and influencing the development of close neighbors [PMID 10536024, 16995908]. There are four avenacins known, the ones acylated with N-methylanthranilate (see also N-methylanthraniloyl-β-D-glucopyranose biosynthesis), i.e. avenacin A-1 and avenacin B-1 and the ones acylated with benzoate (see also benzoyl-β-D-glucopyranose biosynthesis), i.e. avenacin A-2 and avenacin B-2, all of them exclusively found only in roots; more specifically in the vacuoles of the root epidermal cells [PMID 18203919]. The occurrence of the phytoalexic avenacins appears to be restricted to the genus Avena which is an expression of a highly specialized defense biochemistry. In general, triterpenes are valued compounds with a wide range of commercial applications and because of that in the focus of metabolic engineering. One of the major goals is to re-introduce lost traits of resistance into cultivated crops [PMID 22639586]. Avenacin A-1 (this pathway) is the most abundant avenacin found in Avena. The unusual property for a saponin of a bright fluorescence under UV-illumination due to the acylation with N-methylanthranilate has been used to identify and isolate sodium-azide generated mutants and corresponding genes involved in avenacin A-1 biosynthesis [PMID 10536024, 20557911]. As a general rule genes in plant biochemical pathways, unlike bacterial biochemical pathways, have been regarded as unlinked. However, the avenacin biosynthesis appears to be carried out by an avenacin biosynthetic gene cluster which implies a high degree of coordination regarding avenacin synthesis, transport and sequestration, all of which must be precisely orchestrated in time and space between different cell organelles and compartments [PMID 21876149, 15148404, 21443624, 20040536]. The first committed step into the avenacin A-1 biosynthesis is the cyclization of (3S)-2,3-epoxy-2,3-dihydrosqualene to form β-amyrin catalyzed by the Avena oxidosqualene cyclase encoded by SAD1 (saponin-deficient = SAD) [PMID 11606766] (see avenacin biosynthesis, initial reactions). The following step(s) of hydroxylation and epoxidation of β-amyrin to yield the intermediate 12,13β-epoxy-16β-hydroxy-β-amyrin via two possible routes is carried out by a cytochrome P450 dependent monooxygenase (CYP51H10) encoded by SAD2. This enzyme belongs to a subgroup of cytochrome P450's which are known to function as 14α-sterol demethylases. However, through neofunctionalization CYP51H10 (SAD2) has been evolved and gained a different catalytic property. SAD2 is a component of the avenacin genetic cluster [PMID 17124172, 22687421, 23940321]. The enzymes and the exact position within the avenacin biosynthetic sequence of the glycosylation steps of avenacin A-1 are mostly unknown. However, two genes SAD3 and SAD4 have been identified which are able to glucosylate monodeglucosyl des-acyl avenacin A and add the 1->4 linked β-D-glucose. Mutants deficient in SAD3 and 4 form incompletely glucosylted avenacins (monodeglucosyl avenacin A-1) which causes a phenotype of stunted roots with a decreased number of root hairs. While SAD3 is a member of the avenacin biosynthetic gene cluster SAD4 is unlinked and might have other biochemical functions in Avena [PMID 18203919]. Nevertheless, the correct and complete glucosylation of the avenacin skeleton is very important for its biological activity as phytoalexin. It has been shown that incomplete glucosylated avenacins are less toxic, hence less efficient in warding off microbial attacks [PMID 7824933] and fungi which possess the ability to de-glucosylate avenacins are more successful to invade Avena plants. The last step in the direct pathway of avenacin A-1 biosynthesis is the acylation of des-acyl avenacin A with N-methylanthranilate which is provided through the acyl-donor N-methylanthraniloyl-β-D-glucopyranose (see N-methylanthraniloyl-β-D-glucopyranose biosynthesis). Des-acyl avenacin A is also the cross point that leads to avenacin A-2 (see avenacin A-2 biosynthesis) and des-methyl avenacin A-1 (see des-methyl avenacin A-1 biosynthesis). The enzyme is a serine carboxypeptidase-like (SCPL) protein (SCPL1) encoded by SAD7, also a member of the avenacin genetic cluster, which catalyzes the final conversion of des-acyl avenacin A to avenacin A-1 [PMID 19684243].

Reaction steps:
1. (3S)-2,3-epoxy-2,3-dihydrosqualene => β-amyrin (EC 5.4.99.39)
   enzyme: beta-amyrin synthase [Arabidopsis thaliana], encoded by AT1G78950, AT1G78955
   enzyme: β-amyrin synthase [Kalanchoe daigremontiana], encoded by TAS; evidence: PMID 20610397. Note: TAS (taraxerol synthase) is a member of a multigene family of oxidosqualene cyclases in Kalanchoe daigremontiana. When expressed in yeast, its primary product is taraxerol (60%), but it also produces significant levels of β-amyrin (40%), and. This enzyme is likely to be active in producing the triterpenes found in the waxy cuticle of Kalanchoe daigremontiana leaves. Notably TAS transcripts are expressed at high levels in the abaxial and adaxial epidermal cells of the leaves, but are undetectable in the inner tissue of the leaves.
   enzyme: β-amyrin synthase [Gentiana straminea], encoded by AS1; evidence: PMID 19420748. Note: A full length β-amyrin synthase cDNA was isolated from Gentiana straminea, heterologously expressed in E. coli and yeast and shown to catalyze the cyclization of 2,3-oxidosqualene and forming β-amyrin. The expression pattern of β-amyrin synthase (GsAS1) was tissue-specific and showed a high expression in the leaves, exceeding the expression in roots about 4.5 and in the stem about 3 times. The close relationship of GsAS1 with the oleanolate (oleanolic acid) biosynthesis was demonstrated through direct correlation with the increased accumulation of oleanolate when GsAS1 was up-regulated after induction with methyljasmonate.
   enzyme: triterpene synthase [Kandelia candel], encoded by KcMS; evidence: PMID 17078982. Note: A cDNA clone was isolated from the roots of K. candel. The cDNA was expressed in a lanosterol synthase deficient yeast. The deduced amino acid sequence showed 79% homology to a lupeol synthase from Ricinus communis suggesting it to be a lupeol synthase of K. candel. GC-MS analysis showed that the transformant accumulated a mixture of lupeol, β-amyrin and α-amyrin in a 2:1:1 ratio, indicating that KcMS encodes a multifunctional tripterpene synthase
   enzyme: β-amyrin synthase [Kalanchoe daigremontiana], encoded by FRS; evidence: PMID 20610397. Note: FRS (friedelin synthase) is a member of a multigene family of oxidosqualene cyclases in Kalanchoe daigremontiana. When expressed in yeast, its primary product is friedelin (72%), but it also produces appreciable levels of β-amyrin (18%), and taraxerol (10%). The friedelin synthase activity of this enzyme is of interest in part because friedelin is the pentacyclic triterpenoid whose formation involves the maximum possible number of rearrangement steps (up to ten). This enzyme is likely to be active in producing the triterpenes found in the waxy cuticle of Kalanchoe daigremontiana leaves. Notably FRS transcripts are expressed at high levels in the abaxial and adaxial epidermal cells of the leaves, but are undetectable in the inner tissue of the leaves.
   enzyme: β-amyrin synthase [Kalanchoe daigremontiana], encoded by GLS; evidence: PMID 20610397. Note: GLS (glutinol synthase) is a member of a multigene family of oxidosqualene cyclases in Kalanchoe daigremontiana. When expressed in yeast, its primary product is glutinol (67%), but it also produces appreciable levels of friedelin (14%), β-amyrin (11%), and taraxerol (8 %). This enzyme is likely to be active in producing the triterpenes found in the waxy cuticle of Kalanchoe daigremontiana leaves. Notably GLS transcripts are expressed at high levels in the abaxial and adaxial epidermal cells of the leaves, but are undetectable in the inner tissue of the leaves.
   enzyme: lupeol synthase [Arabidopsis thaliana], encoded by AT1G78500; evidence: PMID 17263431, 11247608
   enzyme: triterpene synthase [Rhizophora stylosa], encoded by RsM1; evidence: PMID 17803686. Note: A cDNA clone was isolated from Rhizophora stylosa and the cDNA was a oxidosqualene synthase, named RsM1, the cDNA was expressed in yeast and shown to catalyze the formation of three products; germanicol, β-amyrin and lupeol in the ratio of 62:33:4, indicating that this enzyme is a multifunctional triperpene synthase. Phyllogenetic analysis reveal that BgAS and RsM1 have high himology of 78-93% with high similarities to β-amyrin synthases.
   enzyme: triterpene synthase [Rhizophora stylosa], encoded by RsM2; evidence: PMID 17803686. Note: A cDNA clone was isolated from Rhizophora stylosa and the cDNA was a oxidosqualene synthase, named RsM2, the cDNA was expressed in yeast and shown to catalyze the formation of three products; taraxerol, β-amyrin and lupeol in the ratio of 70:17:13, indicating that this enzyme is a multifunctional triperpene synthase. Phyllogenetic analysis reveal that RsM2 was shown to have evolved from lupeol syntahse to β-amyrin synthase.
   enzyme: β-amyrin synthase [Avena strigosa], encoded by AvbAS1; evidence: PMID 11606766. Note: A cDNA clone was isolated from 3 day old seedling roots of wild type diploid oat Avena strigosa accession S75. The cDNA was recombinantly expresed in yeast and shown to express an enzyme that catalyzed the formation of β-amyrin. The gene called AvbAS1 expressed in the roots tips of Avena
   enzyme: β-amyrin synthase [Glycyrrhiza glabra], encoded by bAS1
   enzyme: β-amyrin synthase [Panax ginseng], encoded by OSCPNY1; evidence: PMID 9746369. Note: A cDNA was isolated from Panax ginseng cultured cells. The cDNA was recombinantly expressed in yeast and the molecular weight was determined at 88. kDa. The protein was shown to catalyze the conversion of 2,3-epoxysqualene to β-amyrin
   enzyme: β-amyrin synthase [Arabidopsis thaliana], encoded by LUP1 (AT1G78970); evidence: PMID 10930257. Note: In Arabidopsis thaliana, the gene LUP1 was heterogously expressed in a Saccharomyces cerevisiae yeast mutant unable to cyclize oxidosqualene and therefore lacking background activity [PMID 9883589, 10930257]. This enzyme was shown to allow the formation of a variety of triterpene compounds including lupeol (39%), lupan-3β,20-diol (39%), β-amyrin (8%), germanicol (7%), taraxasterol (4%) and Ψ-taraxasterol (3%).
   enzyme: β-amyrin synthase [Catharanthus roseus], encoded by AS; evidence: PMID 22837051, 18326827, 22652241. Note: Using a EST library generated from a Catharanthus roseus leaf epidermome the cDNA encoding for a putative mixed α/β-amyrin synthase (AS) was identified, recombinant expressed in yeast and functionally characterized. It could be demonstrated in vitro and in vivo experiments where AS was co-expressed with the corresponding 28-monoxygenase in yeast that AS catalyzed the formation of both α-amyrin and β-amyrin from (3S)-2,3-epoxy-2,3-dihydrosqualene in a ratio of 2.5 : 1. This mixed AS allows to operate in two triterpenoid pathways, i.e. ursolate biosynthesis and oleanolate biosynthesis which final products (ursolate, oleanolate) have been shown to accumulate in the epidermis of leaves of Catharanthus. The expression of the AS was highest in leaves and lower in stem and flowers but was not expressed in roots [PMID 22837051, 22652241]. The AS was identified, expressed in yeast and functionally characterized by another group which corroborated the major findings above but designated AS as a more α-amyrin synthase because the ratio they found in their experiments between α-amyrin and β-amyrin was 5 : 1.
   enzyme: β-amyrin synthase [Arabidopsis thaliana], encoded by LUP2 (AT1G78960); evidence: PMID 11247608, 9883589. Note: The cDNA encoding the protein (AtLUP2) that catalyzes the formation of pentacyclic triterpenoids such as α- and β-amyrin and lupeol has been isolated from Arabidopsis thaliana. The protein was recombinant expressed in yeast and its molecular function classified as a β-amyrin synthase. The recombinant protein formed 85% α- and β-amyrin with β-amyrin being the predominant product and 15% lupeol. It has been concluded that AtLUP2 is more involved in the formation of β-amyrin than in other triterpenoids such as lupeol which biosynthesis (lupeol biosynthesis) is catalyzed by AtLUP1.
   enzyme: β-amyrin synthase [Medicago truncatula], encoded by bas1
   enzyme: β-amyrin synthase [Solanum lycopersicum], encoded by TTS2; evidence: PMID 21059824. Note: Tomatoes accumulate δ-amyrin in their fruit cuticular wax. TTS2 is a member of the oxidosqualene cyclase family of enzymes that produces this triterpene as well as several other triterpenes in smaller amounts. When expressed in yeast, it produces 48% δ-amyrin, 13% β-amyrin, 18% α-amyrin, and 3% to 7% each of multiflorenol, taraxasterol, and Ψ-taraxasterol, plus one unidentified triterpene alcohol isomer. Overexpression of TTS2 in tomato similarly supports its role in δ-, β-, and α-amyrin biosynthesis. TTS2 transcripts are expressed in the epidermis of the tomato fruit consistent with its proposed in vivo function.
   enzyme: β-amyrin synthase [Bruguiera gymnorhiza], encoded by BgbAS; evidence: PMID 17803686. Note: A cDNA clone was isolated from Bruguiera gymnorhiza and the cDNA was expressed in yeast. The cDNA encoded an enzyme that showed high homology to known triterpene synthase, the gene was named BgBAS hsowd 93% homology to β-AS of E.tirucalli. This enzyme catalyzed the formation of β-amyrin.
   enzyme: β-amyrin synthase [Solanum lycopersicum], encoded by TTS1; evidence: PMID 21059824. Note: Tomatoes accumulate several triterpenes in their fruit cuticular wax, including β-amyrin. This compound is the only product of oxidosqualene cyclization detetected when the monofunctional triterpene synthase TTS1 is expressed in yeast. Overexpression of this enzyme in tomato also leads to elevated levels of β-amyrin production. TTS1 transcripts are expressed in the epidermis of the tomato fruit consistent with its proposed in vivo function. Although TTS1 may play an important role in depositing β-amyrin into the cuticular wax of tomatoes, this compound can also be synthesized by TTS2 a multifunctional member of the oxidosqualene cyclase family that produces higher levels of δ-amyrin than β-amyrin when overexpressed in yeast and tomato.
2. β-amyrin + a reduced [NADPH-hemoprotein reductase] + dioxygen => maniladiol + an oxidized [NADPH-hemoprotein reductase] + H2O (EC 1.14.14.63)
   enzyme: cytochrome P450 dependent β-amyrin 16β-hydroxylase [Avena strigosa], encoded by SAD2; evidence: PMID 17124172, 22687421, 23940321. Note: The cDNA encoding a cytochrome P450 dependent monooxygenase of the subfamily CYP51H (CYP51H10) was isolated and sequenced from Avena strigosa. The molecular function as a potential cytochrome P450 monooxygenase was confirmed through a saponin deficient mutant (sad2) which was unable to further metabolize β-amyrin. The gene is a component of the so-called avenacin cluster of genes involved in avenacin biosynthesis in oat. The recombinant expression of CYP51H10 in yeast indicated the potential of the enzyme to oxidize β-amyrin in two positions, however the structure of the product was not determined. The cDNA of SAD2 was transiently expressed in leaves of Nicotiana benthamiana and shown, in coexpression with the Avena β-amyrin synthase (SAD1), to produce 12,13β-epoxy-16β-hydroxy-β-amyrin from β-amyrin. It appears that SAD2 catalyzes two reactions, the 16-hydroxylation of the β-amyrin D-ring and the 12,13β-epoxidation of the C-ring. The presumed intermediates, i.e. 16β-hydroxy-β-amyrin or 12,13β-epoxy-β-amyrin are not released during the reaction. Through molecular modeling and docking approaches a catalytic model was built which showed that both intermediates fit the active site pocket. Although the sequence of the reaction(s) was not strictly confirmed there are indications that the 16-hydroxylation is carried out before the 12,13β-epoxidation but this awaits further clarification. It could be demonstrated that SAD2 (CYP51H10), other than the sterol demethylases of the same clade, has undergone a neofunctionalization by the stereo- and regiospecifically catalyzation of 16β-hydroxylation and 12,13β-epoxidation of β-amyrin to yield 12,13β-epoxy-16β-hydroxy-β-amyrin via the intermediates 16β-hydroxy-β-amyrin or 12,13β-epoxy-β-amyrin. The expression of SAD2 (CYP51H10) is restricted to the epidermal cells of the root tips which coincides with the accumulation of the avenacins.
3. maniladiol + a reduced [NADPH-hemoprotein reductase] + dioxygen => 12,13β-epoxy-16β-hydroxy-β-amyrin + an oxidized [NADPH-hemoprotein reductase] + H2O (EC 1.14.14)
   enzyme: cytochrome P450 dependent 16β-hydroxy-β-amyrin epoxidase [Avena strigosa], encoded by SAD2; evidence: PMID 17124172, 22687421, 23940321. Note: The cDNA encoding a cytochrome P450 dependent monooxygenase of the subfamily CYP51H (CYP51H10) was isolated and sequenced from Avena strigosa. The molecular function as a potential cytochrome P450 monooxygenase was confirmed through a saponin deficient mutant (sad2) which was unable to further metabolize β-amyrin. The gene is a component of the so-called avenacin cluster of genes involved in avenacin biosynthesis in oat. The recombinant expression of CYP51H10 in yeast indicated the potential of the enzyme to oxidize β-amyrin in two positions, however the structure of the product was not determined. The cDNA of SAD2 was transiently expressed in leaves of Nicotiana benthamiana and shown, in coexpression with the Avena β-amyrin synthase (SAD1), to produce 12,13β-epoxy-16β-hydroxy-β-amyrin from β-amyrin. It appears that SAD2 catalyzes two reactions, the 16-hydroxylation of the β-amyrin D-ring and the 12,13β-epoxidation of the C-ring. The presumed intermediates, i.e. 16β-hydroxy-β-amyrin or 12,13β-epoxy-β-amyrin are not released during the reaction. Through molecular modeling and docking approaches a catalytic model was built which showed that both intermediates fit the active site pocket. Although the sequence of the reaction(s) was not strictly confirmed there are indications that the 16-hydroxylation is carried out before the 12,13β-epoxidation but this awaits further clarification. It could be demonstrated that SAD2 (CYP51H10), other than the sterol demethylases of the same clade, has undergone a neofunctionalization by the stereo- and regiospecifically catalyzation of 16β-hydroxylation and 12,13β-epoxidation of β-amyrin to yield 12,13β-epoxy-16β-hydroxy-β-amyrin via the intermediates 16β-hydroxy-β-amyrin or 12,13β-epoxy-β-amyrin. The expression of SAD2 (CYP51H10) is restricted to the epidermal cells of the root tips which coincides with the accumulation of the avenacins.
4. β-amyrin + a reduced [NADPH-hemoprotein reductase] + dioxygen => 12,13β-epoxy-β-amyrin + an oxidized [NADPH-hemoprotein reductase] + H2O (EC 1.14.14)
   enzyme: cytochrome P450 dependent β-amyrin 12,13β-epoxidase [Avena strigosa], encoded by SAD2; evidence: PMID 17124172, 22687421, 23940321. Note: The cDNA encoding a cytochrome P450 dependent monooxygenase of the subfamily CYP51H (CYP51H10) was isolated and sequenced from Avena strigosa. The molecular function as a potential cytochrome P450 monooxygenase was confirmed through a saponin deficient mutant (sad2) which was unable to further metabolize β-amyrin. The gene is a component of the so-called avenacin cluster of genes involved in avenacin biosynthesis in oat. The recombinant expression of CYP51H10 in yeast indicated the potential of the enzyme to oxidize β-amyrin in two positions, however the structure of the product was not determined. The cDNA of SAD2 was transiently expressed in leaves of Nicotiana benthamiana and shown, in coexpression with the Avena β-amyrin synthase (SAD1), to produce 12,13β-epoxy-16β-hydroxy-β-amyrin from β-amyrin. It appears that SAD2 catalyzes two reactions, the 16-hydroxylation of the β-amyrin D-ring and the 12,13β-epoxidation of the C-ring. The presumed intermediates, i.e. 16β-hydroxy-β-amyrin or 12,13β-epoxy-β-amyrin are not released during the reaction. Through molecular modeling and docking approaches a catalytic model was built which showed that both intermediates fit the active site pocket. Although the sequence of the reaction(s) was not strictly confirmed there are indications that the 16-hydroxylation is carried out before the 12,13β-epoxidation but this awaits further clarification. It could be demonstrated that SAD2 (CYP51H10), other than the sterol demethylases of the same clade, has undergone a neofunctionalization by the stereo- and regiospecifically catalyzation of 16β-hydroxylation and 12,13β-epoxidation of β-amyrin to yield 12,13β-epoxy-16β-hydroxy-β-amyrin via the intermediates 16β-hydroxy-β-amyrin or 12,13β-epoxy-β-amyrin. The expression of SAD2 (CYP51H10) is restricted to the epidermal cells of the root tips which coincides with the accumulation of the avenacins.
   follows step 1
5. 12,13β-epoxy-β-amyrin + a reduced [NADPH-hemoprotein reductase] + dioxygen => 12,13β-epoxy-16β-hydroxy-β-amyrin + an oxidized [NADPH-hemoprotein reductase] + H2O (EC 1.14.14)
   enzyme: cytochrome P450 dependent 12,13β-epoxy-β-amyrin hydroxylase [Avena strigosa], encoded by SAD2; evidence: PMID 17124172, 22687421, 23940321. Note: The cDNA encoding a cytochrome P450 dependent monooxygenase of the subfamily CYP51H (CYP51H10) was isolated and sequenced from Avena strigosa. The molecular function as a potential cytochrome P450 monooxygenase was confirmed through a saponin deficient mutant (sad2) which was unable to further metabolize β-amyrin. The gene is a component of the so-called avenacin cluster of genes involved in avenacin biosynthesis in oat. The recombinant expression of CYP51H10 in yeast indicated the potential of the enzyme to oxidize β-amyrin in two positions, however the structure of the product was not determined. The cDNA of SAD2 was transiently expressed in leaves of Nicotiana benthamiana and shown, in coexpression with the Avena β-amyrin synthase (SAD1), to produce 12,13β-epoxy-16β-hydroxy-β-amyrin from β-amyrin. It appears that SAD2 catalyzes two reactions, the 16-hydroxylation of the β-amyrin D-ring and the 12,13β-epoxidation of the C-ring. The presumed intermediates, i.e. 16β-hydroxy-β-amyrin or 12,13β-epoxy-β-amyrin are not released during the reaction. Through molecular modeling and docking approaches a catalytic model was built which showed that both intermediates fit the active site pocket. Although the sequence of the reaction(s) was not strictly confirmed there are indications that the 16-hydroxylation is carried out before the 12,13β-epoxidation but this awaits further clarification. It could be demonstrated that SAD2 (CYP51H10), other than the sterol demethylases of the same clade, has undergone a neofunctionalization by the stereo- and regiospecifically catalyzation of 16β-hydroxylation and 12,13β-epoxidation of β-amyrin to yield 12,13β-epoxy-16β-hydroxy-β-amyrin via the intermediates 16β-hydroxy-β-amyrin or 12,13β-epoxy-β-amyrin. The expression of SAD2 (CYP51H10) is restricted to the epidermal cells of the root tips which coincides with the accumulation of the avenacins.
6. 12,13β-epoxy-16β-hydroxy-β-amyrin => monodeglucosyl des-acyl avenacin A
   no enzyme is linked to this step in the database
   follows step 3
7. monodeglucosyl des-acyl avenacin A + UDP-α-D-glucose => des-acyl avenacin A + UDP + H+ (EC 2.4.1)
   enzyme: monodeglucosyl des-acylavenacin A glucosyltransferase [Avena strigosa], encoded by SAD4; evidence: PMID 18203919. Note: A mutant deficient in avenacin A-1 biosynthesis (sad4) which accumulated incompletely glucosylated avenacin A-1, i.e. monodeglucosyl avenacin A-1 was identified in a screen utilizing the specific fluorescence of the various avenacin intermediates acylated with N-methylanthraniloyl-β-D-glucopyranose. Unlike other sad mutants which show no phenotypic anomaly in comparison to the wild-type, sad3 mutants have stunted roots, less root hairs and accumulate callose. The sad4 mutant is characterized by a mixture of avenacin A-1 and monodeglucosyl avenacin A-1 occurring in the plants. The SAD4 gene is unlinked to the avenacin biosynthetic gene cluster and probably involved in other cell processes as well. Utilizing double mutants of sad1 and sad 4 it appears that the formed monodeglucosyl avenacin A-1 is the cause rather than the result of the observed root abnormality as the sad1/sad1 double mutants, not producing avenacins at all, show no difference in root growth and morphology whereas the sad1/sad1/sad4/sad4 mutants accumulate monodeglucosyl avenacin A-1 accompanied with the aberrant root features. However, in the latter case it appears that the concentration of monodeglucosyl avenacin A-1 determines the damage on the roots which is less severe that caused by the loss of the SAD3 gene. It remains to be shown where in the pathway the presumed avenacin A glucoyltransferase operates, before or after acylation, i.e. forming des-acyl avenacin A from monodeglucosyl des-acyl avenacin A followed by acylation or generating monodeglucosyl avenacin A-1 from an a acylated form of avenacin.
   enzyme: monodeglucosyl des-acylavenacin A glucosyltransferase [Avena strigosa], encoded by SAD3; evidence: PMID 18203919. Note: A mutant deficient in avenacin A-1 biosynthesis (sad3) which accumulated incompletely glucosylated avenacin A-1, i.e. monodeglucosyl avenacin A-1 was identified in a screen utilizing the specific fluorescence of the various avenacin intermediates acylated with N-methylanthraniloyl-β-D-glucopyranose. Unlike other sad mutants which show no phenotypic anomaly in comparison to the wild-type, sad3 mutants have stunted roots, less root hairs and accumulate callose. The sad3 mutant is characterized by only traces of avenacin A-1 and mostly monodeglucosyl avenacin A-1 occurring in the plants. The SAD3 gene has been found part of the avenacin biosynthetic gene cluster and is mapped closely to the β-amyrin synthase (SAD1). Utilizing double mutants of sad1 and sad 3 it appears that the formed monodeglucosyl avenacin A-1 is the cause rather than the result of the observed root abnormality as the sad1/sad1 double mutants, not producing avenacins at all, show no difference in root growth and morphology whereas the sad1/sad1/sad3/sad3 mutants accumulate almost exclusively monodeglucosyl avenacin A-1 accompanied with the aberrant root features. It remains to be shown where in the pathway the presumed avenacin A glucoyltransferase operates, before or after acylation, i.e. forming des-acyl avenacin A from monodeglucosyl des-acyl avenacin A followed by acylation or generating monodeglucosyl avenacin A-1 from an a acylated form of avenacin.
8. des-acyl avenacin A + N-methylanthraniloyl-β-D-glucopyranose => avenacin A-1 + D-glucopyranose (EC 2.3.1)
   enzyme: SCPL N-methylanthraniloyl-β-D-glucose desacyl-avenacin A acyltransferase [Avena strigosa], encoded by G-18047; located in vacuole; evidence: PMID 19684243. Note: The gene (SAD7) encoding for a SCPL desacyl avenacin acyltransferase (SCPL1) has been identified through screening of fluorescence mutants of Avena strigosa. The sad7 mutants accumulate des-acyl avenacin A and N-methylanthraniloyl-β-D-glucopyranose indicating the blockage of the acylation reaction. SAD7 is part of the avenacin biosynthetic gene cluster, is a serine carboxypeptidase like (SCPL) protein and uses O-glucose ester as acyl donors. The heterodimeric protein is posttranslational processed and has been shown through mRNA in situ hybridization to be localized within the epidermal cells of the root tip, more specifically in the vacuole of those cells which is indicated by the corresponding signal peptide of the protein and antisera raised against SCPL1 [PMID 23532069, 19684243]. The molecular function as SCPL desacyl-avenacin A acyltransferase has been demonstrated by transient expression of the gene in leaves of Nicotiana benthamiana showing that SCPL1 accepted N-methylanthraniloyl-β-D-glucopyranose, benzoyl-β-D-glucopyranose and anthraniloyl-O-glucopyranose as acyl-donors catalyzing the acylation of des-acyl avenacin A and yielding avenacin A-1, avenacin A-2 and des-methyl avenacin A-1, respectively. SAD7 is also the acyltransferase which catalyzes the formation of avenacin B-1 and avenacin B-2.

Genes (24): AT1G78950, TAS, AS1, KcMS, FRS, GLS, AT1G78955, AT1G78500, RsM1, RsM2, AvbAS1, bAS1, OSCPNY1, LUP1, AS, LUP2, bas1, TTS2, BgbAS, TTS1, SAD2, SAD4, SAD3, G-18047
